MNXR130472: alcohol dehydrogenase (NADP(+))

Reaction: hexadecan-1-ol (MNXM1370881) + NADP(+) (MNXM5) = H(+) (MNXM1) + hexadecanal (MNXM528) + NADPH (MNXM738702)
Mass and charge balanced.
Compounds:
- hexadecan-1-ol (MNXM1370881; chebi:16125), C16H34O, charge 0, SMILES CCCCCCCCCCCCCCCCO
- NADP(+) (MNXM5; chebi:58349), C21H25N7O17P3, charge -3, SMILES NC(=O)C1=CC=C[N+]([C@@H]2O[C@H](COP(=O)([O-])OP(=O)([O-])OC[C@H]3O[C@@H](N4C=NC5=C4N=CN=C5N)[C@H](OP(=O)([O-])[O-])[C@@H]3O)[C@@H](O)[C@H]2O)=C1
- H(+) (MNXM1; mnx:PROTON), H, charge 1, SMILES [H+]
- hexadecanal (MNXM528; chebi:17600), C16H32O, charge 0, SMILES CCCCCCCCCCCCCCCC=O
- NADPH (MNXM738702; chebi:57783), C21H26N7O17P3, charge -4, SMILES NC(=O)C1=CN([C@@H]2O[C@H](COP(=O)([O-])OP(=O)([O-])OC[C@H]3O[C@@H](N4C=NC5=C4N=CN=C5N)[C@H](OP(=O)([O-])[O-])[C@@H]3O)[C@@H](O)[C@H]2O)C=CC1
EC numbers: 1.1.1.2 (alcohol dehydrogenase (NADP(+)))

The same reaction in each source database:
- Rhea 59460: hexadecan-1-ol + NADP(+) = hexadecanal + NADPH + H(+)
- SABIO-RK 11394: H+ + NADPH + 16-Hexadecanal = NADP+ + 1-Hexadecanol
